A KEGG ortholog group

## Pathways
* Photosynthesis - antenna proteins (map00196)
* Metabolic pathways (map01100)

## Functional classification
* KEGG Orthology (KO) > Brite Hierarchies > Protein families: metabolism > Photosynthesis proteins
* Enzymes > 4. Lyases > 4.4  Carbon-sulfur lyases > 4.4.1  Carbon-sulfur lyases (only sub-subclass identified to date) > 4.4.1.31  phycoerythrocyanin alpha-cysteine-84 phycoviolobilin lyase/isomerase
* Photosynthesis proteins > Antenna proteins > Phycobilisome - Cyanobacteria, Red alga [OT] > Phycoerythrocyanin (PEC)

The ortholog described above: phycoerythrocyanin alpha-cysteine-84 phycoviolobilin lyase/isomerase subunit PecF
KEGG ortholog K02632
Symbol: pecF
EC: 4.4.1.31

## Cross-references
* COG: COG1413

## References
* Jung LJ et al. Candidate genes for the phycoerythrocyanin alpha subunit lyase. Biochemical analysis of pecE and pecF interposon mutants. J Biol Chem 270:12877-84 (1995) PMID:7759546
* Zhao KH et al. Characterization of phycoviolobilin phycoerythrocyanin-alpha 84-cystein-lyase-(isomerizing) from Mastigocladus laminosus. Eur J Biochem 269:4542-50 (2002) doi:10.1046/j.1432-1033.2002.03148.x
